# hsa-miR-130a-3p

Organism: Homo sapiens
Source: miRTarBase
Content: experimentally tested microRNA to target interactions; genes are those of the organism named

Repressed targets with strong evidence (40):
- EDN1 (endothelin 1): PAR-CLIP, luciferasereporterassay, qrt-pcr; PMID 33314303
- TNF (tumor necrosis factor): Luciferase reporter assay, qRT-PCR, Western blotting; ChIP, Luciferase reporter assay, qRT-PCR, Western blot (site CCCUCUAUUUAUGUUUGCACUU, CCCUCUAUUUAUGUGUGCGCCU); PMID 24885472, 26435691
- RUNX3 (RUNX family transcription factor 3): Luciferase reporter assay, Western blot; Luciferase reporter assay; LacZ reporter assay, Microarray, qRT-PCR, Western blot, Luciferase reporter assay (site UUUGCACUA, 5'UGGGUGGAAACUGCUUUGCACUA3'); Luciferase reporter assay, qRT-PCR, Western blot; PMID 22846564, 23874686, 26375442, 26134263
- HOXA5 (homeobox A5): Luciferase reporter assay, qRT-PCR, Western blot, Northern blot, Reporter assay;Other; Luciferase reporter assay, qRT-PCR, Western blot, Northern blot, Other, Reporter assay;Other, PAR-CLIP; PMID 17957028, 19935707
- MECP2 (methyl-CpG binding protein 2): Luciferase reporter assay, qRT-PCR, Western blot; PMID 27245166
- H19 (H19 imprinted maternally expressed transcript): Flow cytometry, Immunohistochemistry (IHC), Immunoprecipitaion (IP), Luciferase reporter assay, qRT-PCR, Western blotting; PMID 33324070
- IL18 (interleukin 18): ELISA, Luciferase reporter assay, qRT-PCR (site AGGCAGGAGAAUCACUUGCACUC); PMID 24801815
- GJA1 (gap junction protein alpha 1): Immunofluorescence, In situ hybridization, Luciferase reporter assay, Western blot; PMID 24819345
- MEOX2 (mesenchyme homeobox 2): Luciferase reporter assay, qRT-PCR, Western blot, Northern blot, Reporter assay;Other; Luciferase reporter assay, qRT-PCR, Western blot, Northern blot, Other, Reporter assay;Other; PMID 17957028, 19935707
- SP1 (Sp1 transcription factor): Luciferase reporter assay, Western blotting, Immunohistochemistry (IHC), qRT-PCR; PMID 31934277
- HOXB1 (homeobox B1): Flow cytometry, Luciferase reporter assay, qRT-PCR, Western blotting; PMID 31432140
- RAB5A (RAB5A, member RAS oncogene family): Luciferase reporter assay, qRT-PCR, Western blot (site GAUCAGUUCAGUAUAUUGCACUA, GAUCAGUUCAGUAUAUUGGGAAA); PMID 25755726
- IGF1 (insulin like growth factor 1): Luciferase reporter assay, Western blotting, qRT-PCR; PMID 33732359
- PPARA (peroxisome proliferator activated receptor alpha): Luciferase reporter assay; PMID 24960162
- DLL4 (delta like canonical Notch ligand 4): Luciferase reporter assay; PMID 26872979
- PDGFRA (platelet derived growth factor receptor alpha): Luciferase reporter assay (site UUGCACU); PMID 26565905
- ESR1 (estrogen receptor 1): GFP reporter assay (site UAUGGCACUUCAAUUUUGCACUG, UAUGGCACUUCAAUUAUCGAGAG); PMID 21712254
- SATB1 (SATB homeobox 1): Flow cytometry, Immunohistochemistry (IHC), Immunoprecipitaion (IP), Luciferase reporter assay, qRT-PCR, Western blotting; PMID 33324070
- TAC1 (tachykinin precursor 1): Luciferase reporter assay, Reporter assay;Other; PMID 17855557
- ATXN1 (ataxin 1): Luciferase reporter assay, qRT-PCR, Western blot; PMID 18758459
- HOXA10 (homeobox A10): Luciferase reporter assay, Microarray, qRT-PCR; PMID 20981674
- BMPR2 (bone morphogenetic protein receptor type 2): qRT-PCR, Microarray, luciferasereporterassay, westernblotting; PMID 33283886
- CSF1 (colony stimulating factor 1): Luciferase reporter assay, Reporter assay; Luciferase reporter assay, Western blot (site CATGAAGGAAGCCATTGCACTG, CTGGCCTGCTGGTCTGCACTG); PMID 14697198, 18823650
- ATG2B (autophagy related 2B): Luciferase reporter assay (site UUUUUUUUUUUUGCACUGUAACCUAUAA); Luciferase reporter assay, westernblotting, qrt-pcr (site ACAUGUUCUGUUGUGUUGCACUU); PMID 22350415, 33824300
- KLF4 (KLF transcription factor 4): Luciferase reporter assay, Microarray, qRT-PCR; PMID 20981674
- S1PR1 (sphingosine-1-phosphate receptor 1): Luciferase reporter assay, Western blotting, qRT-PCR, Immunohistochemistry (IHC), Immunofluorescence, Flow cytometry, ELISA, RNA pull down assay (site CCUGGAGCUUUGAUU-UUGCACUG); PMID 36582210
- MAP3K12 (mitogen-activated protein kinase kinase kinase 12): Luciferase reporter assay, qRT-PCR, Western blot; PMID 25999017
- TGFBR2 (transforming growth factor beta receptor 2): Immunohistochemistry, Luciferase reporter assay, qRT-PCR, Western blot (site AAUAGCCAAUAACAUUUGCACUU); PMID 27304191
- MAFB (MAF bZIP transcription factor B): Luciferase reporter assay, Reporter assay; PMID 16549775
- IFITM1 (interferon induced transmembrane protein 1): Luciferase reporter assay (site AUAGCCUGCAACCUUUGCACUC); PMID 22787204
- HOTAIR (HOX transcript antisense RNA): In situ hybridization, Luciferase reporter assay, qRT-PCR, Western blotting (site CUGCAAACGGGACUUUGCACUC); PMID 33824300
- PTEN (phosphatase and tensin homolog): Luciferase reporter assay (site UGCACU, UUGCACUG); PMID 27040383
- SLAIN1 (SLAIN family member 1): Luciferase reporter assay, Microarray, qRT-PCR (site CAUUGCACUU, AUUUGCACUA); PMID 26074357
- DICER1 (dicer 1, ribonuclease III): Luciferase reporter assay (site UUUUUUUUUUUUGCACUGUAACCUAUAA); PMID 22350415
- XIAP (X-linked inhibitor of apoptosis): Luciferase reporter assay (site CUCAGUUCUUCACCUUUGCACUG); PMID 24145606
- SMAD4 (SMAD family member 4): Luciferase reporter assay (site GAUUUUUUUUUUCUUUUGCACUU); Luciferase reporter assay (site AUUUUUUUUUUUCUUUUGCACUU); PMID 23393589, 26817584
- MYC (MYC proto-oncogene, bHLH transcription factor): Luciferase reporter assay (site UCCUUCUAACAGAAUGUCCUG, UGCAACCUCACAACCUUG-GCUG); Luciferase reporter assay, microarray; PMID 25544755, 32046751
- PPARGC1A (PPARG coactivator 1 alpha): Luciferase reporter assay, Northern blot, qRT-PCR, Western blot; PMID 25595716
- TGFB1 (transforming growth factor beta 1): ELISA, Luciferase reporter assay, qRT-PCR (site CUCCUCCUGCCUGUCUGCACUAU); PMID 24801815
- PPARG (peroxisome proliferator activated receptor gamma): GFP reporter assay, qRT-PCR, Western blot (site UGCUGUGAAGUUCAAUGCACUG, UUCCCUUCUUCCAGUUGCACUA); Microarray, qRT-PCR, Western blot; ChIP-seq, ELISA, EMSA, Immunofluorescence, Luciferase reporter assay, Microarray, qRT-PCR, Western blot (site 5'AUUUCCCUUCUUCUUCCAGUUGCACUA3', 5'AUUUCCCUUCUUCCAGUCACGUUA3'); Luciferase reporter assay, qRT-PCR, Western blot (site uuucccuucuuccaguugcacua, uuucggaucuuccaguugcacua); GFP reporter assay, qRT-PCR, Western blot, Microarray, ChIP-seq, ELISA, EMSA, Immunofluorescence, Luciferase reporter assay; PMID 21135128, 26692941, 26436920, 26398698, 33658824

Tested and not found to be a functional target (1):
- APP (amyloid beta precursor protein): Luciferase reporter assay; PMID 19110058

Weak evidence from CLASH, PMID 23622248 (2):
CTSA, STK38L

Weak evidence from HITS-CLIP, PMID 19536157 (15):
- C3orf18 (chromosome 3 open reading frame 18)
- TMTC1 (transmembrane O-mannosyltransferase targeting cadherins 1)
- RNF125 (ring finger protein 125)
- DTX4 (deltex E3 ubiquitin ligase 4)
- KLRD1 (killer cell lectin like receptor D1)
- CHERP (calcium homeostasis endoplasmic reticulum protein)
- FAM114A1 (family with sequence similarity 114 member A1)
- KBTBD6 (kelch repeat and BTB domain containing 6)
- IFNLR1 (interferon lambda receptor 1)
- IGF2R (insulin like growth factor 2 receptor)
- MED8 (mediator complex subunit 8)
- CDCA4 (cell division cycle associated 4)
- RFXAP (regulatory factor X associated protein)
- FKTN (fukutin)
- MOCS2 (molybdenum cofactor synthesis 2)

Weak evidence from HITS-CLIP, PMID 21572407 (1):
THAP6

Weak evidence from HITS-CLIP, PMID 23313552 (6):
- PRPF4 (pre-mRNA splicing tri-snRNP complex factor PRPF4)
- CEMIP2 (cell migration inducing hyaluronidase 2)
- BTG1 (BTG anti-proliferation factor 1)
- ZNF529 (zinc finger protein 529)
- JARID2 (jumonji and AT-rich interaction domain containing 2)
- RUNDC1 (RUN domain containing 1)

Weak evidence from HITS-CLIP, PMID 23824327 (67):
ACP6, ADM2, AGO3, ANKRD9, ARL17B, ATF7IP, BMERB1, C4orf36, CCR6, CDK4, CINP, CYB5D1, CYP20A1, DUSP18, F2RL1, FAM120AOS, FAM217B, FIG4, FLYWCH2, GP2, GPR82, IL23R, IRF1, KDELR1, LILRA2,
MASTL, MED18, MYH11, NAA50, NARS1, NF2, NFE2L1, NIP7, NKAP, NOM1, ODF4, OMD, PDP2, PIGG, PLA2G12A, PLEKHS1, POLR2D, PRR23A, PSMB5, PTGR2, RAB11FIP1, RBM23, RBM27, RFC2, ROMO1,
RPS15A, S1PR2, SF3A1, SLC31A1, SLC35E2B, SLC35E3, SLC38A9, SMTNL2, SNTB2, SSTR2, TASL, TERF2, TMCO1, USP32, WDR31, ZBTB8A, ZNF431

Weak evidence from HITS-CLIP, PMID 27418678 (2):
- POFUT4 (protein O-fucosyltransferase 4)
- RNF149 (ring finger protein 149)

Weak evidence from Microarray, PMID 22942087 (3):
- SOX5 (SRY-box transcription factor 5)
- TGFBR1 (transforming growth factor beta receptor 1)
- WNT10A (Wnt family member 10A)

Weak evidence from PAR-CLIP, HITS-CLIP, PMID 21572407 (2):
- ACSL4 (acyl-CoA synthetase long chain family member 4)
- POP7 (POP7 ribonuclease P/MRP subunit)

Weak evidence from PAR-CLIP, PMID 20371350 (20):
- ZNF678 (zinc finger protein 678)
- MYLIP (myosin regulatory light chain interacting protein)
- KCNB1 (potassium voltage-gated channel subfamily B member 1)
- DLC1 (DLC1 Rho GTPase activating protein)
- CCDC137 (coiled-coil domain containing 137)
- CDK2AP2 (cyclin dependent kinase 2 associated protein 2)
- ZBTB18 (zinc finger and BTB domain containing 18)
- SRSF2 (serine and arginine rich splicing factor 2)
- RO60 (Ro60, Y RNA binding protein)
- RACGAP1 (Rac GTPase activating protein 1)
- CEP43 (centrosomal protein 43)
- ZNF107 (zinc finger protein 107)
- KLHL21 (kelch like family member 21)
- HPRT1 (hypoxanthine phosphoribosyltransferase 1)
- PRRG4 (proline rich and Gla domain 4)
- RNF11 (ring finger protein 11)
- NPTX1 (neuronal pentraxin 1)
- ABCD2 (ATP binding cassette subfamily D member 2)
- DCUN1D3 (defective in cullin neddylation 1 domain containing 3)
- IGFBP5 (insulin like growth factor binding protein 5)

Weak evidence from PAR-CLIP, PMID 21572407 (71):
- ACBD5 (acyl-CoA binding domain containing 5)
- AKIRIN2 (akirin 2)
- ARHGAP12 (Rho GTPase activating protein 12)
- ARHGEF26 (Rho guanine nucleotide exchange factor 26)
- ASB16 (ankyrin repeat and SOCS box containing 16)
- BMP3 (bone morphogenetic protein 3)
- BRWD1 (bromodomain and WD repeat domain containing 1)
- CBY1 (chibby 1, beta catenin antagonist)
- CCT6A (chaperonin containing TCP1 subunit 6A)
- CDC50A (cell division cycle 50 P4-ATPase accessory subunit A)
- CEP55 (centrosomal protein 55)
- CERCAM (cerebral endothelial cell adhesion molecule)
- CFL2 (cofilin 2)
- CHEK2 (checkpoint kinase 2)
- CHIC1 (cysteine rich hydrophobic domain 1)
- DAD1 (defender against cell death 1)
- DAPK1 (death associated protein kinase 1)
- DEPDC1 (DEP domain containing 1)
- DYNC1LI2 (dynein cytoplasmic 1 light intermediate chain 2)
- EGLN3 (egl-9 family hypoxia inducible factor 3)
- ENPP4 (ectonucleotide pyrophosphatase/phosphodiesterase 4)
- ENPP5 (ectonucleotide pyrophosphatase/phosphodiesterase family member 5)
- FBXO28 (F-box protein 28)
- GNPTAB (N-acetylglucosamine-1-phosphate transferase subunits alpha and beta)
- HOXB3 (homeobox B3)
- HOXD11 (homeobox D11)
- IER3IP1 (immediate early response 3 interacting protein 1)
- IPMK (inositol polyphosphate multikinase)
- JMY (junction mediating and regulatory protein, p53 cofactor)
- LCLAT1 (lysocardiolipin acyltransferase 1)
- LIPA (lipase A, lysosomal acid type)
- MAVS (mitochondrial antiviral signaling protein)
- MB21D2 (Mab-21 domain containing 2)
- MBNL3 (muscleblind like splicing regulator 3)
- MCC (MCC regulator of Wnt signaling pathway)
- MFF (mitochondrial fission factor)
- MLEC (malectin)
- MSMO1 (methylsterol monooxygenase 1)
- OTUD3 (OTU deubiquitinase 3)
- PHAF1 (phagophore assembly factor 1)
- POGZ (pogo transposable element derived with ZNF domain)
- PPP1R14C (protein phosphatase 1 regulatory inhibitor subunit 14C)
- PPP6R3 (protein phosphatase 6 regulatory subunit 3)
- PRUNE2 (prune homolog 2 with BCH domain)
- PTPRG (protein tyrosine phosphatase receptor type G)
- PURG (purine rich element binding protein G)
- RAB34 (RAB34, member RAS oncogene family)
- RBM43 (RNA binding motif protein 43)
- RDH11 (retinol dehydrogenase 11)
- RLIM (ring finger protein, LIM domain interacting)
- RPF2 (ribosome production factor 2 homolog)
- RPS6KA5 (ribosomal protein S6 kinase A5)
- SAMD8 (sterile alpha motif domain containing 8)
- SATB2 (SATB homeobox 2)
- SEC23B (SEC23 homolog B, COPII component)
- SFTPA1 (surfactant protein A1)
- SMOC1 (SPARC related modular calcium binding 1)
- SUN2 (Sad1 and UNC84 domain containing 2)
- TCF7L2 (transcription factor 7 like 2)
- TENT2 (terminal nucleotidyltransferase 2)
- TRIM4 (tripartite motif containing 4)
- TRPC3 (transient receptor potential cation channel subfamily C member 3)
- TSPAN3 (tetraspanin 3)
- UBE2D2 (ubiquitin conjugating enzyme E2 D2)
- USP13 (ubiquitin specific peptidase 13)
- VPS37A (VPS37A subunit of ESCRT-I)
- WASL (WASP like actin nucleation promoting factor)
- WIPF2 (WAS/WASL interacting protein family member 2)
- ZIC5 (Zic family zinc finger 5)
- ZNF224 (zinc finger protein 224)
- ZNF620 (zinc finger protein 620)

Weak evidence from PAR-CLIP, PMID 22012620 (25):
RPRD2, CUL3, ATMIN, ATP6V1C1, CLEC12B, CCND2, MBNL1, KREMEN1, HABP4, LEFTY1, PEX13, PIGA, CLCN3, COX20, ADARB2, HADHB, SLC12A7, RAG1, TRIM71, ERBIN, DSTYK, DPYSL2, PAFAH1B2, SALL3, RFX7

Weak evidence from PAR-CLIP, PMID 22100165 (5):
CDADC1 CDK19 PRNP UQCRB WNK3

Weak evidence from PAR-CLIP, PMID 22291592 (2):
NUS1, SNX5

Weak evidence from PAR-CLIP, PMID 23446348 (35):
ATP6V0D1, CALM2, CEP170, CLIC4, GRB10, KLHL36, LMLN, LZIC, MSANTD4, MTPN, NABP1, NACC2, NCAPD2, NIPA1, PARP1, PHF12, POLR1B, PPIG, PRKAA1, QKI, RAN, RBM20, RFT1, RRAGD, SLC46A1,
SPART, UBBP4, UBE2D3, UBN2, VPS37B, ZNF154, ZNF317, ZNF354B, ZNF417, ZNF711

Weak evidence from PAR-CLIP, PMID 23592263 (61):
ANKRD50 ARHGAP1 ATP6V1B2 BLCAP BTBD3 BTF3L4 CAPRIN2 CCNA2 CNOT4 COX10 DLG5 ELL2 EOGT FOXQ1 FZD6 G6PC1 GMFB GPRC5A HBP1 HSPA8 KCTD10 KIF13A KLF6 MAP3K9 MIGA2
MMGT1 MRPL52 NFIB NKAPD1 OSBP PDRG1 PDZD11 PNRC1 PPP6R1 PXK RAB14 RAB5B RPS27A SECISBP2L SERINC3 SIK1 SLC38A2 SNAPIN SNTB1 SOX4 STX16 STX6 TAOK1 THRA TMOD3
TNFRSF10B TNRC6A TNRC6B TPP1 UBB YY1 ZBTB7B ZFYVE26 ZFYVE9 ZNF24 ZNF800

Weak evidence from PAR-CLIP, PMID 24398324 (19):
- MAPRE3 (microtubule associated protein RP/EB family member 3)
- PPP1R15B (protein phosphatase 1 regulatory subunit 15B)
- PTPN4 (protein tyrosine phosphatase non-receptor type 4)
- MID1IP1 (MID1 interacting protein 1)
- POC1B-GALNT4 (POC1B-GALNT4 readthrough)
- ZNF12 (zinc finger protein 12)
- MAPK1 (mitogen-activated protein kinase 1)
- GALNT4 (polypeptide N-acetylgalactosaminyltransferase 4)
- KIAA1191 (KIAA1191)
- ZBTB4 (zinc finger and BTB domain containing 4)
- ZMAT3 (zinc finger matrin-type 3)
- CAMSAP2 (calmodulin regulated spectrin associated protein family member 2)
- NRBF2 (nuclear receptor binding factor 2)
- PLEKHF2 (pleckstrin homology and FYVE domain containing 2)
- MAP7 (microtubule associated protein 7)
- CLIP1 (CAP-Gly domain containing linker protein 1)
- STARD13 (StAR related lipid transfer domain containing 13)
- TXNIP (thioredoxin interacting protein)
- TRIM37 (tripartite motif containing 37)

Weak evidence from PAR-CLIP, PMID 26701625 (8):
SEC16A CSNK2A1 DCBLD2 DDX6 ZBTB7A FXR1 UBC EREG

Weak evidence from PAR-CLIP, PMID 27292025 (15):
ABCG8 ARL6IP1 ARSA ATP6V0E1 GPR161 GPR75 GRSF1 MAPKAPK5 MREG ORC1 PRPF38A QSOX1 SIGLEC9 SLC10A3 TIMM50

Weak evidence from qRT-PCR, PMID 23418453 (5):
- ACVR1 (activin A receptor type 1): Luciferase reporter assay, qRT-PCR, ; PMID 25002578
- DNM2 (dynamin 2)
- LDLR (low density lipoprotein receptor)
- MET (MET proto-oncogene, receptor tyrosine kinase)
- SMAD5 (SMAD family member 5)
